IGF is both a causative agent and a target of UPR.The scheme illustrates that ER stress activates the UPR, leading either to resolution of the stress (recovery) or to apoptosis
GRP94 in ER Quality Control and Stress Responses. Davide Eletto, et al. Semin Cell Dev Biol. ;21(5):479-485. PMC3676867, Fig. 2

IGF is both a causative agent and a target of UPR.The scheme illustrates that ER stress activates the UPR, leading either to resolution of the stress (recovery) or to apoptosis. In addition to the ‘conventional’ UPR target genes, (BiP, PDI, CHOP, etc.) IGF, IGFBP1 and possibly other members of the insulin/IGF signaling pathway are UPR targets. GRP94 and IGFs play a specific role in alleviating ER-stress: GRP94 is essential for production of IGF. Autocrine/paracrine IGF signaling can delivers both anti-apoptotic and pro-recovery signals. In addition, IGF signaling also potentiates an existing UPR, which in turn can control IGF signaling either positively or negatively.
